others in Pseudomonas putida KT2440
Subsystem of iJN746, a genome-scale metabolic model of Pseudomonas putida KT2440. It holds 1 reaction and 2 genes.

- H+ + NADPH + Ubiquinone-8 → NADP+ + Ubiquinol-8 in the cytosol. NADPH Quinone Reductase (Ubiquinone-8), encoded by qor-2 or qor-1. Rhea 29114, 29112; MetaNetX MNXR101891.